SNX2-SNX32 sorting nexin complex
Type: complex
Organism: Homo sapiens
Identifier: SIGNOR-C702
Members: SNX32, SNX2

Curated causal relations that act on it:
SNX2 (Sorting nexin-2) is a component of SNX2-SNX32 sorting nexin complex (complex).
  Evidence (PMID 37158588; Homo sapiens): SNX32 is a component of the recently identified endosomal SNX-BAR sorting complex for promoting exit 1 (ESCPE-1), a heterodimer of SNX1/SNX2 associated with SNX5/SNX6/SNX32.

SNX32 (Sorting nexin-32) is a component of SNX2-SNX32 sorting nexin complex (complex).
  Evidence (PMID 37158588; Homo sapiens): SNX32 is a component of the recently identified endosomal SNX-BAR sorting complex for promoting exit 1 (ESCPE-1), a heterodimer of SNX1/SNX2 associated with SNX5/SNX6/SNX32.